MNXR101493: L-Methionine exchange

Reaction: L-methionine [side 1] = L-methionine [side 2]
Mass and charge balanced. Transport between compartments.
Compounds:
- L-methionine (MNXM738804; chebi:57844), C5H11NO2S, charge 0, SMILES CSCC[C@H]([NH3+])C(=O)[O-]

The same reaction in each source database:
- BiGG EX_met__L_e (L-Methionine exchange): L-Methionine [model boundary] = L-Methionine [extracellular]
- BiGG METt_h (L-methionine transport from chloroplast to the cytosol): L-Methionine [cytosol] = L-Methionine [chloroplast]
- BiGG METtec (L-methionine transport via diffusion (extracellular to cytosol)): L-Methionine [cytosol] = L-Methionine [extracellular]
- BiGG METtex (L-methionine transport via diffusion (extracellular to periplasm)): L-Methionine [periplasm] = L-Methionine [extracellular]
- BiGG METtm (Methionine transport, mitochondria): L-Methionine [mitochondrion] = L-Methionine [cytosol]
- BiGG SK_met__L_c (Sink met L): L-Methionine [model boundary] = L-Methionine [cytosol]
- Rhea 70939: L-methionine(in) = L-methionine(out)
- SABIO-RK 13461: Methionine [inside] <=> Methionine [outside]
- SABIO-RK 13469: L-Methionine [inside] <=> L-Methionine [outside]
- ModelSEED rxn08920 (L-methionine transport via diffusion (extracellular to periplasm); EX_met_L_e; L-methionine transport via diffusion; METtex; methionine transport): L-Methionine [inside] = L-Methionine [outside]
- ModelSEED rxn10976 (TRANS-RXNBWI-115362.ce.maizeexp.MET_MET; EX_met_L_e; L-methionine transport via diffusion; methionine transport): L-Methionine [outside] = L-Methionine [inside]
- ModelSEED rxn34511 (methionine transport, mitochondria; EX_met_L_e; L-methionine transport via diffusion; R_METtm; methionine transport): L-Methionine [inside] = L-Methionine [outside]
- VMH MET_Ltex: L-methionine [extracellular] => L-methionine [periplasm]
- VMH METtec: L-methionine [extracellular] => L-methionine [cytosol]
- VMH r1073: L-methionine [lysosome] => L-methionine [cytosol]
- VMH r1436: L-methionine [cytosol] => L-methionine [mitochondrion]
